A compound

## Properties
* Formula: C15H13NO2
* Exact mass: 239.0946
* Mol weight: 239.2692

This compound is 7-Hydroxy-2-acetamidofluorene.
KEGG compound C14633
Also called: N-(7-Hydroxy-9H-fluoren-2-yl)acetamide

## Cross-references
* CAS: 363-49-5
* PubChem: 17395633
* ChEBI: 34481
* NIKKAJI: J821D
